Reaction: 1-14:0-2-lysophosphatidylcholine (MNXM1091648) + Triacylglycerol (16:1(9Z)/16:1(9Z)/16:1(9Z)) (MNXM1094195) = Phosphatidylcholine(14:0/16:1(9Z)) (MNXM1093704) + 1,2-Diacyl-sn-glycerol (dihexadec-9-enoyl, n-C16:1) (MNXM3774)
Not balanced or not checked.

The same reaction in each source database:
- BiGG: 1-14:0-2-lysophosphatidylcholine + Triacylglycerol (16:1(9Z)/16:1(9Z)/16:1(9Z)) = 1,2-Diacyl-sn-glycerol (dihexadec-9-enoyl, n-C16:1) + Phosphatidylcholine(14:0/16:1(9Z))

Names: Phospholipid: diacylglycerol acyltransferase (16:1(9Z)/16:1(9Z)/16:1(9Z))

Source identifiers: BiGG PLDAGAT_HDE_HDE_HDE_PC_1_c
MetaNetX MNXR161372
